MNXR181112: alcohol dehydrogenase [NAD(P)+]

Reaction: (1S,2S,4R)-isodihydrocarveol (MNXM4907) + NADP(+) (MNXM5) = (S)-(-)-citronellal (MNXM6560) + NADPH (MNXM738702)
Not balanced or not checked.
Compounds:
- (1S,2S,4R)-isodihydrocarveol (MNXM4907; chebi:50233), C10H18O, charge 0, SMILES C=C(C)[C@@H]1CC[C@H](C)[C@@H](O)C1
- NADP(+) (MNXM5; chebi:58349), C21H25N7O17P3, charge -3, SMILES NC(=O)C1=CC=C[N+]([C@@H]2O[C@H](COP(=O)([O-])OP(=O)([O-])OC[C@H]3O[C@@H](N4C=NC5=C4N=CN=C5N)[C@H](OP(=O)([O-])[O-])[C@@H]3O)[C@@H](O)[C@H]2O)=C1
- (S)-(-)-citronellal (MNXM6560; chebi:368), C10H18O, charge 0, SMILES CC(C)=CCC[C@H](C)CC=O
- NADPH (MNXM738702; chebi:57783), C21H26N7O17P3, charge -4, SMILES NC(=O)C1=CN([C@@H]2O[C@H](COP(=O)([O-])OP(=O)([O-])OC[C@H]3O[C@@H](N4C=NC5=C4N=CN=C5N)[C@H](OP(=O)([O-])[O-])[C@@H]3O)[C@@H](O)[C@H]2O)C=CC1
EC numbers: 1.1.1.71 (alcohol dehydrogenase [NAD(P)(+)])

The same reaction in each source database:
- ModelSEED rxn35776 (alcohol dehydrogenase [NAD(P)+]; ALCOHOL-DEHYDROGENASE-NADP+-RXN.c.metaexp.CPD-10029_CPD-7986_NADP_NADPH; alcohol dehydrogenase [NAD(P)]; alcohol:NAD(P)+ oxidoreductase; aldehyde reductase (NADPH/NADH); retinal reductase): NADP + H+ + (1S,2S,4R)-Iso-dihydrocarveol = NADPH + (S)-(-)-Citronellal
